Autophagy and the Ubiquitin-Proteasome System in Cardiac Dysfunction
Autophagy and the Ubiquitin-Proteasome System in Cardiac Dysfunction. Qingwen Zheng, et al. Panminerva Med. ;52(1):9-25. PMC2840262, F2

The UPS degrades soluble misfolded proteins. Aberrant protein aggregation impairs proteasome proteolytic function and insufficient proteasome function in turn further accumulates misfolded proteins, thereby forming a vicious cycle. The inadequate or impaired UPS might activate the autophagy-lysosome pathway as a compensatory mechanism. The autophagy-lysosome pathway removes both soluble oligomers of misfolded proteins and protein aggregates. p62 and NBR1 recognize ubiquitinated proteins and mediate their autophagic degradation. HDAC6 binds to ubiquitinated proteins and facilitates their transportation along microtubules toward the microtubule organizing center (MTOC), where ubiquitinated proteins are organized into aggresomes. Moreover, the autophagic degradation of aggresomes is promoted by HDAC6. As co-chaperones, BAG1 and BAG3 regulate proteasomal and autophagic pathways, respectively.

Possible Homo sapiens genes, matched automatically to the figure's text: NBR1, BAG3, BAG1, HDAC6
